Computational discovery of Epstein-Barr virus targeted human genes and signalling pathways
Computational discovery of Epstein-Barr virus targeted human genes and signalling pathways. Suyu Mei, et al. Sci Rep. 2016;6:30612. PMC4965740, Figure 8

The red diamond denotes EBV proteins and the green circle denotes human proteins. The red dot line denotes the predicted EBV-human PPI and the blue dot line denotes the known interaction in Notch signaling pathway. For the sake of clarity, only the Epstein-Barr virus targeted signaling components of Notch signaling pathway are illustrated.

Automatic matches of the figure's words to Homo sapiens gene names (unchecked): HES6, HES5, AKT1, HES1, EP300, TCF3, JAK2, STAT3, PIK3R1, HEY2, SMAD1, SIN3A, SKP2, YY1, ASCL1, DTX1, LCK, GSK3B, FBXW7, NFKB1, PIK3R2, JAG1, ITCH, BLOC1S1, SAP30, PSEN2, FHL1, WDR12, MAGEA1, SPEN, NUMB, APP, NOTCH1, NOTCH3, SNW1, DLL4, JAG2, HDAC2, RBPJ, NOTCH2, LEF1, DLL1, SMAD3, DLL3, MAML3, PSEN1, MAML2, CNTN1
